# High-throughput cluster 227
Organism: Saccharomyces cerevisiae S288C
Source: YHTP2008, clusters from affinity purification and mass spectrometry

Subunits:
1. ADD66
2. YLR199C